PTGR3 (Homo sapiens): relations recorded in Comparative Toxicogenomics Database
Pathway Commons computed the links between genes from records about chemicals. Many just mean that two genes share a chemical or a treatment in the cited papers.

PTGR3 has its expression controlled by NOG [PMID 27188386].
PTGR3 is affected by (-)-demecolcine [PMID 23649840]; 17beta-estradiol [PMID 19167446]; 2,2',4,4',5,5'-hexachlorobiphenyl [PMID 23146750]; Arsenic [PMID 25304211]; CGP 52608 [PMID 28238834]; N(alpha)-methyl-L-tryptophan [PMID 31054353]; all-trans-retinoic acid [PMID 20488242, 21934132]; bisphenol A [PMID 31601247]; butanal [PMID 26079696]; carbamazepine [PMID 25979313]; copper(II) sulfate [PMID 19549813]; dorsomorphin [PMID 27188386]; doxorubicin [PMID 29803840]; entinostat [PMID 26272509, 27188386]; formaldehyde [PMID 23649840]; fulvestrant [PMID 31601247]; ivermectin [PMID 32959892]; methyl methanesulfonate [PMID 23649840]; methylmercury chloride [PMID 28001369]; nickel atom [PMID 24768652, 25583101]; paracetamol [PMID 21420995, 26690555]; resorcinol [PMID 22623647]; trichostatin A [PMID 24935251, 26272509, 27188386, 28542535]; urethane [PMID 28818685]; valproic acid [PMID 26272509, 27188386, 28001369].
PTGR3 is in a complex with RORA.